# geranylgeranyldiphosphate transferase
KEGG ortholog K18385
Symbol: PAXC, ATMC, LTMC

[Reactions catalysed]
Geranylgeranyl diphosphate + Indoleglycerol phosphate <=> 3-Geranylgeranylindole + D-Glyceraldehyde 3-phosphate + Diphosphate (R10349)

[Pathways]
Indole diterpene alkaloid biosynthesis (map00403)
Metabolic pathways (map01100)
Biosynthesis of secondary metabolites (map01110)

[Modules]
Paspaline biosynthesis, geranylgeranyl-PP + indoleglycerol phosphate => paspaline (M00661)

[References]
Nicholson MJ et al. Identification of two aflatrem biosynthesis gene loci in Aspergillus flavus and metabolic engineering of Penicillium paxilli to elucidate their function. Appl Environ Microbiol 75:7469-81 (2009) doi:10.1128/AEM.02146-08
Young C et al. Molecular cloning and genetic analysis of an indole-diterpene gene cluster from Penicillium paxilli. Mol Microbiol 39:754-64 (2001) doi:10.1046/j.1365-2958.2001.02265.x
Tagami K et al. Reconstitution of biosynthetic machinery for indole-diterpene paxilline in Aspergillus oryzae. J Am Chem Soc 135:1260-3 (2013) doi:10.1021/ja3116636
